Reaction: 1,2-Diacyl-sn-glycerol(18:2(9Z,12Z)/20:4(5Z,8Z,11Z,14Z)) (MNXM1091558) + H2O (WATER) = 1-acylglycerol (18:2(9Z,12Z)) (MNXM1093335) + (5Z,8Z,11Z,14Z)-eicosatetraenoate (MNXM1107770)
Not balanced or not checked.
Compounds:
- 1,2-Diacyl-sn-glycerol(18:2(9Z,12Z)/20:4(5Z,8Z,11Z,14Z)) (MNXM1091558; biggM:12dgr182n6204n6)
- H2O (WATER; mnx:WATER), H2O, charge 0, SMILES [H]O[H]
- 1-acylglycerol (18:2(9Z,12Z)) (MNXM1093335; biggM:mag182n6)
- (5Z,8Z,11Z,14Z)-eicosatetraenoate (MNXM1107770; chebi:32395), C20H31O2, charge -1, SMILES CCCCC/C=C\C/C=C\C/C=C\C/C=C\CCCC(=O)[O-]

The same reaction in each source database:
- BiGG: H+ + Arachidonic acid + 1-acylglycerol (18:2(9Z,12Z)) = H2O H2O + 1,2-Diacyl-sn-glycerol(18:2(9Z,12Z)/20:4(5Z,8Z,11Z,14Z))

Names: Diacylglycerol acylhydrolase (18:2(9Z,12Z)/20:4(5Z,8Z,11Z,14Z))

Source identifiers: BiGG DAGAH_LNA_ARA_c
MetaNetX MNXR155511
